MNXR201007: reaction in the MetaNetX namespace

Reaction: 3,3',5'-triiodo-L-thyronine (MNXM1102093) + 3'-phosphoadenylyl sulfate (MNXM1104555) = adenosine 3',5'-bisphosphate (MNXM1103458) + 3,3',5'-triiodo-L-thyronine sulfate (MNXM1129568) + H(+) (MNXM1)
Mass and charge balanced.
Compounds:
- 3,3',5'-triiodo-L-thyronine (MNXM1102093; chebi:57261), C15H12I3NO4, charge 0, SMILES [NH3+][C@@H](CC1=CC(I)=C(OC2=CC(I)=C(O)C(I)=C2)C=C1)C(=O)[O-]
- 3'-phosphoadenylyl sulfate (MNXM1104555; chebi:58339), C10H11N5O13P2S, charge -4, SMILES NC1=NC=NC2=C1N=CN2[C@@H]1O[C@H](COP(=O)([O-])OS(=O)(=O)[O-])[C@@H](OP(=O)([O-])[O-])[C@H]1O
- adenosine 3',5'-bisphosphate (MNXM1103458; chebi:58343), C10H11N5O10P2, charge -4, SMILES NC1=NC=NC2=C1N=CN2[C@@H]1O[C@H](COP(=O)([O-])[O-])[C@@H](OP(=O)([O-])[O-])[C@H]1O
- 3,3',5'-triiodo-L-thyronine sulfate (MNXM1129568; chebi:176513), C15H11I3NO7S, charge -1, SMILES [NH3+][C@@H](CC1=CC(I)=C(OC2=CC(I)=C(OS(=O)(=O)[O-])C(I)=C2)C=C1)C(=O)[O-]
- H(+) (MNXM1; mnx:PROTON), H, charge 1, SMILES [H+]

The same reaction in each source database:
- Rhea 67888: 3,3',5'-triiodo-L-thyronine + 3'-phosphoadenylyl sulfate = 3,3',5'-triiodo-L-thyronine sulfate + adenosine 3',5'-bisphosphate + H(+)
